Candidate Homo sapiens genes, from OCR of the figure and alias matching: NRG1, AR, FRS2, KLF5, FGFR1, YAP1, CCN2, CD248, IL33, CXCL9, TNFAIP6

Caption: Illustrations of three CAF-centered, actionable hubs that support prostate cancer progression and therapy resistance under AR pathway inhibition: (3) CAF-derived NRG1 activates tumor-cell HER3 (HER2/HER3 heterodimer) to trigger PI3K–AKT, promoting survival and antiandrogen resistance (targetable via anti-NRG1/anti-HER3 or PI3K/AKT blockade); (2) CAF-derived FGFs/FGF9 signal through tumor FGFR1–FRS2, branching to RAS–MAPK/ERK and PI3K–AKT to drive proliferation/survival and resistance (targetable at FGFR or downstream nodes such as FRS2/MAPK/PI3K); and a tumor deacetylated KLF5→TNF-α module reinforces CAF activation. In CAFs, (1) nuclear YAP1 induces ECM genes (e.g., COL1A1, CCN2, CD248) and desmoplastic matrix formation while suppressing IKKα/β–NF-κB; YAP1 inhibition releases NF-κB signaling to upregulate inflammatory/chemotactic factors (CXCL9/10/11, IL33, TNFAIP6), enhancing CD8+ T-cell recruitment/activation, supporting YAP1 as a stromal reprogramming target (often in combination with immunotherapy). Figures were created with BioRender.com and publication rights have been obtained
Paper: Targeting Cancer-Associated Fibroblasts in Prostate Cancer: Recent Advances and Therapeutic Opportunities. Peng Chen, et al. Cancers (Basel). 2026 Jan;18(1). PMC12784818, F2
Pathway figure: Targeting Cancer-Associated Fibroblasts in Prostate Cancer: Recent Advances and Therapeutic Opportunities
